DNAJB6: pathway-derived functional interactions
Reactome functional interaction network. Organism: Homo sapiens.

DNAJB6 acts on [activation] PRNP.
DNAJB6 acts on [catalysis] HIKESHI, HSPA1B.